Alternative pathways to reduce ammonia production and accelerate elimination
Management of late onset urea cycle disorders—a remaining challenge for the intensivist?. S. Redant, et al. Ann Intensive Care. 2021;11:2. PMC7788146, F6

Alternative pathways to reduce ammonia production and accelerate elimination. Ammonia is diverted to the glycine and hippuric acid pathway by benzoate, and to the glutamine and phenylacetylglutamine pathway allowing elimination in the urine without passing through the urea cycle
